Reactions and enzymes of one metabolic pathway
- GDP-4-dehydro-D-rhamnose reductase (EC 1.1.1.187); GDP-4-dehydro-6-deoxy-D-mannose reductase (EC 1.1.1.281): GDP-alpha-D-rhamnose + NADP+ = GDP-4-dehydro-alpha-D-rhamnose + NADPH + H+
   note: NAD+ (see R03397); natural substrates
   ids: KEGG R03399; MetaCyc GDP-4-DEHYDRO-D-RHAMNOSE-REDUCTASE-RXN; BRENDA BR36695,BS363705
- GDP-4-dehydro-D-rhamnose reductase (EC 1.1.1.187); GDP-4-dehydro-6-deoxy-D-mannose reductase (EC 1.1.1.281): GDP-alpha-D-rhamnose + NAD+ = GDP-4-dehydro-alpha-D-rhamnose + NADH + H+
   note: NADP+ (see R03399); natural substrates
   ids: KEGG R03397; MetaCyc GDP-4-DEHYDRO-D-RHAMNOSE-REDUCTASE-RXN_WOP; BRENDA BR36695_WOP,BS363706
- GDP-mannose 4,6-dehydratase (EC 4.2.1.47) [Homo sapiens GMDS; Mus musculus Gmds; Escherichia coli K-12 gmd; Arabidopsis thaliana GMD1, MUR1]: GDP-alpha-D-mannose = GDP-4-dehydro-alpha-D-rhamnose + H2O
   note: natural substrates
   ids: KEGG R00888; MetaCyc GDPMANDEHYDRA-RXN; SABIO-RK 588; BRENDA BR426
Gene names in square brackets are Swiss-Prot proteins with that EC number.

Pathway: GDP-D-rhamnose biosynthesis (MetaCyc pathway; reactions matched in BKMS-react)